# CDKA-1

Organism: Arabidopsis thaliana
Source: iPTMnet
Note: the organism is that of the substrates

Substrates (phosphorylation sites) (2):
- MS5 (Tetratricopeptide repeat (TPR)-like superfamily protein): T16 (RLIMS-P); PMID 26871453
- SPCH (basic helix-loop-helix (bHLH) DNA-binding superfamily protein): S186 (UniProt); PMID 19008449
